1,2-epoxypropane + H2O = propane-1,2-diol
Rhea reaction RHEA:56584

Participants:
- 1,2-epoxypropane: CHEBI:38685; formula C3H6O, charge 0; SMILES CC1CO1
- H2O [water]: CHEBI:15377; formula H2O, charge 0; SMILES O
- propane-1,2-diol: CHEBI:16997; formula C3H8O2, charge 0; SMILES CC(O)CO
Reaction SMILES (left to right): [H]C1(C)CO1.[H]O[H]>>CC(O)CO
Status: approved, chemically balanced.
Gene Ontology function: GO:0004301 epoxide hydrolase activity
Cross-references: MetaCyc RXN-17617
Specific form of: an epoxide + H2O = an ethanediol (RHEA:19037)
